Pathway: coenzyme A biosynthesis
Organism: Geobacter sulfurreducens (strain ATCC 51573 / DSM 12127 / PCA)

Class: Cofactor biosynthesis

Sub-pathway: CoA from (R)-pantothenate
Step 1 of 5: Type III pantothenate kinase, gene coaX (GSU1934), UniProt Q74BU2, EC 2.7.1.33
  (R)-pantothenate + ATP = (R)-4'-phosphopantothenate + ADP + H(+) [RHEA:16373]
  Cofactors: NH4(+), K(+)
  Location: Cytoplasm
  Function: Catalyzes the phosphorylation of pantothenate (Pan), the first step in CoA biosynthesis.
  Evidence for the pathway: by sequence model
Step 4 of 5: Phosphopantetheine adenylyltransferase, gene coaD (GSU1243), UniProt Q74DS2, EC 2.7.7.3
  (R)-4'-phosphopantetheine + ATP + H(+) = 3'-dephospho-CoA + diphosphate [RHEA:19801]
  Cofactors: Mg(2+)
  Location: Cytoplasm
  Function: Reversibly transfers an adenylyl group from ATP to 4'-phosphopantetheine, yielding dephospho-CoA (dPCoA) and pyrophosphate.
  Evidence for the pathway: by sequence model
Step 5 of 5: Dephospho-CoA kinase, gene coaE (GSU0513), UniProt Q74FU2, EC 2.7.1.24
  3'-dephospho-CoA + ATP = ADP + CoA + H(+) [RHEA:18245]
  Location: Cytoplasm
  Evidence for the pathway: by sequence model
